Putative mechanism for protective effects of cilostazol against retinal damage induced by ischemia/reperfusion
Cilostazol prevents retinal ischemic damage partly via inhibition of tumor necrosis factor-α-induced nuclear factor-kappa B/activator protein-1 signaling pathway. Fumiya Ishizuka, et al. Pharmacol Res Perspect. 2013 Oct;1(1):e00006. PMC4184571, F6

Putative mechanism for protective effects of cilostazol against retinal damage induced by ischemia/reperfusion. The schematic demonstrates the putative mechanism of cilostazol interference in ischemia/reperfusion (I/R)-induced disruptions of retinal function including the production of tumor necrosis factor-α (TNF-α) and the activation of nuclear factor-κB (NF-κB) and activator protein 1 (AP-1). These effects of cilostazol lead to protective effects on retinal cell death and endothelial damage, resulting in decreasing expression levels of ZO-1 and claudin-5.

Automatic matches of the figure's words to Homo sapiens gene names (unchecked): TNF, NFKB1, FOS, FOSB, JUN, JUNB, JUND, TJP1
